Nitroglycerin
Sus scrofa, Comparative Toxicogenomics Database, MeSH D005996

Nitroglycerin affects the expression of mRNA:
- PRKG1 (PMID 18037907)

Nitroglycerin affects the expression of protein:
- PRKG1 (PMID 18037907)

Nitroglycerin results in increased activity of protein:
- PRKG1 (PMID 18037907)

Interactions in context:
- Superoxides affects the reaction [Nitroglycerin results in increased activity of PRKG1 protein] (PMID 18037907)

Effects on cell and tissue processes:
- Nitroglycerin results in decreased regulation of blood pressure, in Blood Vessels (PMID 103419)
- Phenylephrine inhibits the reaction [Nitroglycerin results in decreased regulation of blood pressure], in Blood Vessels (PMID 103419)
- Nitroglycerin inhibits the reaction [15-Hydroxy-11 alpha,9 alpha-(epoxymethano)prosta-5,13-dienoic Acid results in increased vasoconstriction], in Coronary Vessels (PMID 20050852)
- Nitroglycerin results in decreased vasoconstriction, in Blood Vessels (PMID 20080328)
- Quercetin promotes the reaction [Nitroglycerin inhibits the reaction [15-Hydroxy-11 alpha,9 alpha-(epoxymethano)prosta-5,13-dienoic Acid results in increased vasoconstriction]], in Coronary Vessels (PMID 20050852)
- 1H-(1,2,4)oxadiazolo(4,3-a)quinoxalin-1-one inhibits the reaction [Nitroglycerin inhibits the reaction [15-Hydroxy-11 alpha,9 alpha-(epoxymethano)prosta-5,13-dienoic Acid results in decreased vasodilation]], in Coronary Vessels (PMID 25576686)
- Nitroglycerin inhibits the reaction [15-Hydroxy-11 alpha,9 alpha-(epoxymethano)prosta-5,13-dienoic Acid results in decreased vasodilation], in Coronary Vessels (PMID 25576686)
